Pathway figure: Animal cell cytokinesis
Paper: Who Needs a Contractile Actomyosin Ring? The Plethora of Alternative Ways to Divide a Protozoan Parasite. Tansy C. Hammarton. Front Cell Infect Microbiol. 2019;9:397. PMC6881465, F1
Possible Homo sapiens genes, matched automatically to the figure's text: PLK1, PRC1, ECT2, RHOA
Possible Mus musculus genes, matched automatically to the figure's text: Plk1, Prc1, Ect2, Rhoa, act

Caption: Animal cell cytokinesis. Top: schematic of the major events during cytokinesis in animal cells [gray: DNA; red: microtubules; adapted by permission from Springer Nature: ©(Fededa and Gerlich, )]. Bottom: summary of the main signaling events during cytokinesis in animal cells. (i) During mitotic metaphase, condensed chromosomes align at the metaphase plate. (ii) Bipolar attachment of chromosomes to spindle microtubules releases the spindle attachment checkpoint and activates the anaphase promoting complex/cyclosome (APC/C), which degrades mitotic cyclin B and inactivates the mitotic cyclin-dependent kinase (CDK1). CDK1 inactivation triggers reorganization of the mitotic spindle into an array of antiparallel microtubule bundles (the central spindle) between the separating chromosomes. Microtubule bundling is promoted by Aurora B (AurB), the centralspindlin complex (CSC) and microtubule-bundling protein required for cytokinesis 1 (PRC1). (iii) A cortical contractile ring assembles from long formin-nucleated actin filaments and bipolar filaments of the motor, myosin II, and constricts to cleave the daughter cells. Actomyosin ring assembly is initiated in response to a signaling pathway where Polo-like kinase 1 (Plk1) and AurB phosphorylate the CSC, leading to activation of the Rho GDP-GTP exchange factor, Ect2, and its translocation to the cell cortex where it activates the RhoA GTPase. RhoA activates both myosin II (myo II) via the Rho kinase, ROCK, and formins which nucleate actin filaments (act fils), and recruits the scaffold protein anillin, resulting in the formation of actin and myosin filaments and subsequent assembly of the actomyosin ring. In addition to continued RhoA signaling, constriction of the actomyosin ring is influenced by changes in cortical tension, plasma membrane lipid composition at the site of furrow ingression, and by active force generation by the action of myosin motors (Emoto et al., ; Atilla-Gokcumen et al., ; Glotzer, ). (iv) The central spindle is compacted to form a microtubule-based midbody positioned in the center of a thin intercellular bridge that connects the daughter cells while the contractile ring is converted into a cortical midbody ring. (v) Endosomal trafficking of the Chromosomal Passenger Complex (CPC) and FIP3-endosomes, together with the Endosomal Sorting Complex Required for Transport III (ESCRT-III) filament system, which recruits the microtubule severing enzyme, spastin (Spa), act to remodel the intercellular bridge and bring about abscission, the final topological separation of the two daughter cells (Connell et al., ; Carmena et al., ; D'Avino and Capalbo, ). Additional regulators of abscission include citron kinase (CK), which works together with AurB in the CPC to stabilize the midbody architecture (Watanabe et al., ; McKenzie et al., ) and Plk1, which inhibits ESCRT-III recruitment to the midbody until late cytokinesis, when Plk1 is degraded (Bastos and Barr, ). Abscission is also regulated by tension on the intercellular bridge (Gould, ).
